Organism: Bacillales
Source: RegPrecise 3
Regulator type: RNA regulatory element
Genomes: Bacillus clausii KSM-K16 (3 genes); Oceanobacillus iheyensis HTE831 (3 genes); Bacillus subtilis subsp. subtilis str. 168 (3 genes); Bacillus cereus ATCC 14579 (1 genes); Geobacillus kaustophilus HTA426 (3 genes); Bacillus halodurans C-125 (3 genes); Bacillus licheniformis DSM 13 (3 genes); Bacillus pumilus SAFR-032 (4 genes); Bacillus amyloliquefaciens FZB42 (4 genes); Anoxybacillus flavithermus WK1 (3 genes)

Regulated gene orthologs, most conserved first:
- gcvT (Aminomethyltransferase (glycine cleavage system T protein) (EC 2.1.2.10)): 9 of 10 genomes (ABC2495, OB1904, BSU24570, GK2425, BH2816, BLi02631, BPUM_2189, RBAM_022890, Aflv_0915)
- gcvP1 (Glycine dehydrogenase [decarboxylating] (glycine cleavage system P1 protein) (EC 1.4.4.2)): 9 of 10 genomes (ABC2494, OB1903, BSU24560, GK2424, BH2815, BLi02630, BPUM_2188, RBAM_022880, Aflv_0916)
- gcvP2 (Glycine dehydrogenase [decarboxylating] (glycine cleavage system P2 protein) (EC 1.4.4.2)): 9 of 10 genomes (ABC2493, OB1902, BSU24550, GK2423, BH2814, BLi02629, BPUM_2187, RBAM_022870, Aflv_0917)
- ydgF (D-serine/D-alanine/glycine transporter): 2 of 10 genomes (BPUM_3652, RBAM_036990)
- glyP (Sodium/glycine symporter GlyP): 1 of 10 genomes (BC2317)

Regulog: Glycine - Bacillales
Biological process: Glycine metabolism
Effector: Glycine
Regulator family: RF00504
